Organism: Bos taurus
Type: enzyme
General function: Energy production and conversion
Specific function: Cytochrome c oxidase is the component of the respiratory chain that catalyzes the reduction of oxygen to water. Subunits 1-3 form the functional core of the enzyme complex. CO I is the catalytic subunit of the enzyme. Electrons originating in cytochrome c are transferred via the copper A center of subunit 2 and heme A of subunit 1 to the bimetallic center formed by heme A3 and copper B.

Pathways
Energy metabolism; Oxidative phosphorylation

Associated metabolites
Copper; Iron; Heme

Protein: Cytochrome c oxidase subunit 1 (gene COXI, UniProt A5YN01, BMDBP00052)